Model of the proposed pathways involved in apoptosis of lung epithelial cells induced by LE
Leukocyte Elastase Induces Lung Epithelial Apoptosis via a PAR-1–, NF-κB–, and p53-Dependent Pathway. Tomoko Suzuki, et al. Am J Respir Cell Mol Biol. 2009 Dec;41(6):742-755. PMC2784410, F10

Model of the proposed pathways involved in apoptosis of lung epithelial cells induced by LE. PAR-1 is triggered in response to LE treatment, leading to activation of NF-κB and p53 and enhanced expression PUMA (transcriptional effect). Increased levels of PUMA protein displace p53 from Bcl-XL, liberating free cytosolic p53 that in turn activates Bax that translocates to the mitochondria activating the intrinsic apoptotic pathway (post-translational effect).
